ATAD3A inhibits the PERK-mediated unfolded protein response in mitochondria by inhibiting EIF2AK3/PERK (Human).
Organism: Homo sapiens
Type: Gene Ontology causal activity model

Activities:
1. protein serine/threonine kinase inhibitor activity, enabled by ATAD3A [direct assay: PMID 39116259]
   input: EIF2AK3 [PMID 39116259]
   occurs in: mitochondria-associated endoplasmic reticulum membrane contact site [PMID 39116259]
   part of: negative regulation of PERK-mediated unfolded protein response [PMID 39116259]
   removes input for (-) step 2 (EIF2AK3 eukaryotic translation initiation factor 2alpha kinase activity) [direct assay: PMID 39116259]

2. eukaryotic translation initiation factor 2alpha kinase activity, enabled by EIF2AK3 [direct assay: PMID 39116259]
   input: EIF2S1 [PMID 39116259]
   occurs in: mitochondria-associated endoplasmic reticulum membrane contact site [PMID 39116259]
   part of: PERK-mediated unfolded protein response [PMID 39116259]
   directly negatively regulates (-) step 5 (EIF2S1 cap-dependent translation initiation factor activity) [direct assay: PMID 10026192, PMID 10677345]
   directly positively regulates (+) step 3 (EIF2S1 IRES-mediated translation initiation factor activity) [direct assay: PMID 10026192, PMID 10677345]

3. IRES-mediated translation initiation factor activity, enabled by EIF2S1 [direct assay: PMID 16289705]
   input: ATF4 [PMID 31023583]
   occurs in: cytosol [GO_REF:0000024]
   part of: translational initiation (part of PERK-mediated unfolded protein response) [PMID 16289705]
   indirectly positively regulates (+) step 4 (ATF4 DNA-binding transcription factor activity) [direct assay: PMID 16289705]

4. DNA-binding transcription factor activity, enabled by ATF4 [direct assay: PMID 11960987, PMID 15109498, PMID 23123191, PMID 32132707]
   occurs in: nucleus [PMID 23123191]
   part of: PERK-mediated unfolded protein response [PMID 31023583]

5. cap-dependent translation initiation factor activity, enabled by EIF2S1 [direct assay: PMID 16289705]
   occurs in: cytosol [GO_REF:0000024]
   part of: translational initiation [PMID 16289705]

Gene products: ATAD3A, ATF4, EIF2AK3, EIF2S1